Gper1, G protein-coupled estrogen receptor 1 (Rattus norvegicus)

Lipid-related gene in the LIPID MAPS Proteome Database (LMP012935). Gene ID 171104. UniProt O08878.

Synonyms: Gper; GPR41; Gpr30;
Alternate names: G-protein coupled estrogen receptor 1; mER; chemokine receptor-like 2; membrane estrogen receptor; G protein-coupled receptor 30; G-protein coupled receptor 30; G-protein coupled receptor 41; chemoattractant receptor-like 2;
Map Location: 12q11
Summary: an orphan G protein-coupled receptor found in lung [RGD, Feb 2006]
Function: G-protein coupled estrogen receptor that binds to 17- beta-estradiol (E2) with high affinity, leading to rapid and transient activation of numerous intracellular signaling pathways. Stimulates cAMP production, calcium mobilization and tyrosine kinase Src inducing the release of heparin-bound epidermal growth factor (HB-EGF) and subsequent transactivation of the epidermal growth factor receptor (EGFR), activating downstream signaling pathways such as PI3K/Akt and ERK/MAPK. Mediates pleiotropic functions among others in the cardiovascular, endocrine, reproductive, immune and central nervous systems. Has a role in cardioprotection by reducing cardiac hypertrophy and perivascular fibrosis in a RAMP3-dependent manner. Regulates arterial blood pressure by stimulating vasodilation and reducing vascular smooth muscle and microvascular endothelial cell proliferation. Plays a role in blood glucose homeostasis contributing to the insulin secretion response by pancreatic beta cells. Triggers mitochondrial apoptosis during pachytene spermatocyte differentiation. Stimulates uterine epithelial cell proliferation. Enhances uterine contractility in response to oxytocin. Contributes to thymic atrophy by inducing apoptosis. Attenuates TNF-mediated endothelial expression of leukocyte adhesion molecules. Promotes neuritogenesis in developing hippocampal neurons. Plays a role in acute neuroprotection against NMDA- induced excitotoxic neuronal death. Increases firing activity and intracellular calcium oscillations in luteinizing hormone- releasing hormone (LHRH) neurons. Inhibits early osteoblast proliferation at growth plate during skeletal development. Inhibits mature adipocyte differentiation and lipid accumulation. Involved in the recruitment of beta-arrestin 2 ARRB2 at the plasma membrane in epithelial cells. Functions also as a receptor for aldosterone mediating rapid regulation of vascular contractibility through the PI3K/ERK signaling pathway. Involved in cancer progression regulation. Stimulates cancer-associated fibroblast (CAF) proliferation by a rapid genomic response through the EGFR/ERK transduction pathway. Associated with EGFR, may act as a transcription factor activating growth regulatory genes (c-fos, cyclin D1). Promotes integrin alpha-5/beta-1 and fibronectin (FN) matrix assembly in breast cancer cells
Ptm: Glycosylated
Ptm: Ubiquitinated; ubiquitination occurs at the plasma membrane and leads to proteasome-mediated degradation
Similarity: Belongs to the G-protein coupled receptor 1 family
Subcellular Location: Nucleus . Cytoplasm, perinuclear region . Cytoplasm. Cytoplasm, cytoskeleton. Cytoplasmic vesicle membrane ; Multi- pass membrane protein . Cell membrane; Multi-pass membrane protein. Basolateral cell membrane; Multi-pass membrane protein. Endoplasmic reticulum membrane ; Multi-pass membrane protein {ECO:0000250}. Early endosome . Recycling endosome . Golgi apparatus, trans-Golgi network . Golgi apparatus membrane; Multi-pass membrane protein. Cell projection, dendrite. Cell projection, dendritic spine membrane; Multi-pass membrane protein. Cell projection, axon. Cell junction, synapse, postsynaptic cell membrane, postsynaptic density. Mitochondrion membrane; Multi-pass membrane protein. Note=Endocytosed in a agonist- and arrestin- independent manner. Colocalized with RAMP3 and clathrin-coated pits at the plasma membrane. Colocalized with transferrin receptor at the plasma membrane and perinuclear region. Accumulated and colocalized with RAB11 proteins in recycling endosomes and trans- Golgi network (TGN), but does neither recycle back to the cell surface nor traffics to late endosome or lysosome. Colocalized with calnexin in the endoplasmic reticulum. Traffics to intracellular sites via cytokeratin intermediate filaments like KRT7 and KRT8 after constitutive endocytosis in epithelial cells. Colocalized with EGFR in the nucleus of agonist-induced cancer- associated fibroblasts (CAF) (By similarity). Colocalized with BSN to the active zone of presynaptic density. Colocalized with DLG4/PSD95 and neurabin-2 PPP1R9B in neuronal synaptosomes
Subunit: Homodimer (Probable). Heterodimer; heterodimerizes with other G-protein-coupled receptor (GPCRs) like CRHR1, HTR1A and PAQR8. Interacts with RAMP3. Interacts with KRT7 and KRT8. Interacts with EGFR; the interaction increases after agonist- induced stimulation in cancer-associated fibroblasts (CAF). Interacts with EGFR and ESR1 (By similarity). Interacts (via C- terminus tail motif) with DLG4 (via N-terminus tandem pair of PDZ domains); the interaction is direct and induces the increase of GPER1 protein levels residing at the plasma membrane surface in a estradiol-independent manner. {ECO:0000250, ECO:0000269 PubMed:23300088, ECO:0000305}.
Tissue Specificity: Expressed in the brain. Expressed in neurons of the hippocampus, hypothalamic paraventricular nucleus (PVN), supraoptic nucleus (SON) and the median eminence. Expressed in magnocellular neurosecretory cells (MNCs) which secrete oxytocin but not in MNCs which secrete vasopressin. Expressed in glial cells. Expressed in the nucleus ambiguous. Expressed in epithelial cells, in pachytene spermatocytes (PS) (at protein level). Expressed strongly in vascular endothelial cells and poorly in vascular smooth muscle cells (VSMC). Expressed in the brain, lung, pituitary gland, adrenal medulla, renal pelvis and ovary. Expressed in CA1 hippocampus. Expressed weakly in heart, skeletal muscle and kidney. {ECO:0000269 PubMed:17872373, ECO:0000269 PubMed:19420011, ECO:0000269 PubMed:20132863, ECO:0000269 PubMed:21242460, ECO:0000269 PubMed:21354433, ECO:0000269 PubMed:22919059, ECO:0000269 PubMed:23283935, ECO:0000269 PubMed:23300088, ECO:0000269 PubMed:9168987}.
KEGG pathways: Estrogen signaling pathway
Reactome pathways: Class A/1 (Rhodopsin-like receptors); G alpha (i) signalling events; GPCR downstream signaling; GPCR ligand binding; Peptide ligand-binding receptors; Signaling by GPCR; Signal Transduction
GO function: drug binding (IDA); estrogen receptor activity (IDA); G-protein coupled receptor activity (IEA); hormone binding (IDA); mineralocorticoid receptor activity (IDA); steroid binding (IDA); steroid hormone receptor activity (IDA)
GO process: apoptotic chromosome condensation (IDA); cell cycle (IEA); cellular response to estradiol stimulus (IDA); cellular response to glucose stimulus (ISS); cellular response to mineralocorticoid stimulus (IDA); cellular response to peptide hormone stimulus (ISS); cellular response to tumor necrosis factor (ISS); cytosolic calcium ion homeostasis (ISS); inflammatory response (IEA); innate immune response (IEA); intracellular steroid hormone receptor signaling pathway (IDA); mineralocorticoid receptor signaling pathway (IDA); negative regulation of cell cycle arrest (ISS); negative regulation of cell proliferation (IDA); negative regulation of DNA metabolic process (IDA); negative regulation of fat cell differentiation (ISS); negative regulation of gene expression (IDA); negative regulation of inflammatory response (ISS); negative regulation of leukocyte activation (ISS); negative regulation of lipid biosynthetic process (ISS); neuronal action potential (ISS); nuclear fragmentation involved in apoptotic nuclear change (IDA); positive regulation of adenylate cyclase activity involved in G-protein coupled receptor signaling pathway (ISS); positive regulation of apoptotic process (IDA); positive regulation of cAMP biosynthetic process (ISS); positive regulation of cell migration (ISS); positive regulation of cell proliferation (ISS); positive regulation of cysteine-type endopeptidase activity involved in apoptotic process (IDA); positive regulation of cytosolic calcium ion concentration (ISS); positive regulation of endothelial cell apoptotic process (IDA); positive regulation of epidermal growth factor receptor signaling pathway (IMP); positive regulation of ERK1 and ERK2 cascade (IDA); positive regulation of establishment of protein localization to plasma membrane (ISS); positive regulation of extrinsic apoptotic signaling pathway (IDA); positive regulation of gene expression (IDA); positive regulation of G-protein coupled receptor protein signaling pathway (ISS); positive regulation of inositol trisphosphate biosynthetic process (ISS); positive regulation of insulin secretion (ISS); positive regulation of MAPK cascade (ISS); positive regulation of neurogenesis (ISS); positive regulation of neurotransmitter secretion (ISS); positive regulation of phosphatidylinositol 3-kinase signaling (IDA); positive regulation of protein phosphorylation (IDA); positive regulation of release of cytochrome c from mitochondria (IDA); positive regulation of release of sequestered calcium ion into cytosol (ISS); positive regulation of transcription from RNA polymerase II promoter (ISS); positive regulation of uterine smooth muscle contraction (ISS); positive regulation of vasodilation (IDA); steroid hormone mediated signaling pathway (IDA)
GO component: axon (IDA); axon terminus (IDA); cell junction (IEA); cytoplasm (IDA); cytoplasmic vesicle membrane (ISS); dendrite (IDA); dendritic shaft (IDA); dendritic spine head (IDA); dendritic spine membrane (IDA); early endosome (ISS); endoplasmic reticulum (ISS); Golgi apparatus (IDA); integral component of membrane (IEA); intracellular (ISS); keratin filament (ISS); mitochondrial membrane (IDA); neuronal postsynaptic density (IDA); nuclear envelope (ISS); nucleus (ISS); perinuclear region of cytoplasm (ISS); plasma membrane (IDA); postsynaptic density (IDA); postsynaptic membrane (IEA); presynaptic active zone (IDA); presynaptic membrane (IDA); recycling endosome (ISS); trans-Golgi network (ISS)
Domains: G protein-coupled receptor, rhodopsin-like; GPCR, rhodopsin-like, 7TM